Lefty1 (MGI:MGI:107405)
Organism: Mus musculus
Type: Gene Ontology causal activity model

Annotated activities:
- Lefty1 acts causally upstream of or within cell migration involved in gastrulation (occurs in primitive streak) [PMID 15004567]
- Lefty1 acts causally upstream of or within anterior/posterior axis specification [PMID 15004567]
- Lefty1 acts causally upstream of or within negative regulation of cell population proliferation [PMID 15004567]
- Lefty1 acts causally upstream of or within response to retinoic acid [PMID 10500184]